MNXR135510: reaction in the MetaNetX namespace

Reaction: NADH + 3,5,7,9,11,13,15-Heptaoxo-octadecanoyl-[acp] = 3,5,7,11,13,15-Heptaoxo-9-hydroxy-octadecanoyl-[acp] + NAD(+)
Not balanced or not checked.

The same reaction in each source database:
- ModelSEED rxn07130: NADH + H+ + 3,5,7,9,11,13,15-Heptaoxo-octadecanoyl-[acp] = NAD + 3,5,7,11,13,15-Heptaoxo-9-hydroxy-octadecanoyl-[acp]
